cinnamyl alcohol
Mus musculus, Comparative Toxicogenomics Database, MeSH C020722

Cinnamyl alcohol results in increased expression of mRNA:
- Hmox1, Txnrd1 (PMID 23445166)

Cinnamyl alcohol results in increased expression of protein:
- Cxcl2 (PMID 23178550)

Cinnamyl alcohol results in increased activity of protein:
- Slc2a1 (PMID 20955755)

Interactions in context:
- [cinnamyl alcohol co-treated with Glucose deficiency] results in decreased activity of SLC2A1 protein (PMID 20955755)
